agar degradation locus of Pseudoalteromonas atlantica T6c (PUL0708)
============================================================

Experimentally studied polysaccharide utilization locus (dbCAN-PUL).
Substrate: agar
Direction: degradation
Organism: Pseudoalteromonas atlantica T6c
Genome: NC_008228.1, 2803538-2853937
Loci: PATL_RS11745-PATL_RS11950 (Patl_2303-Patl_2343)
Evidence: RNA-seq, growth assay
PMID: 37265394
CAZyme families: CE1,GH13_38,GH31,GH86
Paper: Constructing Marine Bacterial Metabolic Chassis for Potential Biorefinery of Red Algal Biomass and Agaropectin Wastes. 37265394, ACS Synth Biol. 2023 Jun 16;12(6):1782-1793. doi: 10.1021/acssynbio.3c00063. Epub 2023 Jun 2.

Marine red algal biomass is a promising feedstock for sustainable production of value-added chemicals. However, the major constituents of red algal biomass, such as agar and carrageenan, are not easily assimilated by most industrial metabolic chassis developed to date. Synthetic biology offers a solution by utilizing nonmodel organisms as metabolic chassis for consolidated biological processes. In this study, the marine heterotrophic bacterium Pseudoalteromonas atlantica T6c was harnessed as a metabolic chassis to produce value-added chemicals from the affordable red algal galactans or agaropectin, a byproduct of industrial agarose production. To construct a heterologous gene expression device in P. atlantica T6c, promoters related to agar metabolism were screened from the differentially expressed genes using RNA-Seq analysis. The expression device was built and tested with selected promoters fused to a reporter gene and tuned by incorporation of a cognate repressor predicted from the agar-specific polysaccharide utilization locus. The feasibility of the marine bacterial metabolic chassis was examined by introducing the biosynthetic gene clusters of beta-carotene and violacein. Our results demonstrate that the metabolic chassis platform enables direct conversion of low-cost red algal galactans or industrial waste agaropectin into valuable bioactive pigments without any pretreatment of biomass. The developed marine bacterial chassis could potentially be used in a biorefinery framework to produce value-added chemicals from marine algal galactans.

Genes in order:

PATL_RS11745, 1-1257 (-): signal transduction protein, Pyr_redox_2
PATL_RS11750, 1346-1654 (-): 2Fe-2S iron-sulfur cluster-binding protein
PATL_RS11755, 1751-2908 (-): cytochrome P450
PATL_RS11760, 3115-3990 (-): transcription factor, HTH_AraC,HTH_AraC,DBD-SUPERFAMILY + 0036286,DBD-SUPERFAMILY + 0035607
PATL_RS11765, 4145-5263 (+): Zn-dependent alcohol dehydrogenase
PATL_RS11770, 5277-6089 (+): CAZyme, CE1
PATL_RS11775 (lepB), 6202-6852 (-): signal peptidase I
PATL_RS11780, 7176-9332 (+): transporter, TC 9.B.34.1.3
PATL_RS11785, 9490-10611 (+): zinc-binding dehydrogenase
PATL_RS11790, 10819-11727 (+): transcription factor, HTH_1,DBD-SUPERFAMILY + 0040517
PATL_RS11795, 11786-12613 (-): transcription factor, Trans_reg_C
PATL_RS11800, 13238-15196 (+): hypothetical protein
PATL_RS11805, 15278-15625 (+): hypothetical protein
PATL_RS11810, 15645-16316 (+): C39 family peptidase
PATL_RS11815, 16332-16814 (+): hypothetical protein
PATL_RS11820, 16960-18285 (-): transporter, TC 9.B.153.3.16
PATL_RS11825, 18581-20878 (-): transporter, TC 1.B.14.8.2
PATL_RS11830, 21202-22077 (+): cyclase family protein
PATL_RS11835, 22203-23114 (+): signal transduction protein, Pyr_redox
PATL_RS11840, 23118-24050 (+): 3-keto-5-aminohexanoate cleavage protein
PATL_RS11845, 24142-24486 (+): cupin domain-containing protein
PATL_RS11850, 24486-25286 (+): SDR family NAD(P)-dependent oxidoreductase
PATL_RS11855, 25365-26834 (+): sodium:solute symporter family protein
PATL_RS11860, 27165-27938 (-): transcription factor, MarR
PATL_RS11865, 28072-28479 (-): DoxX family protein
PATL_RS11870, 28772-30475 (+): RluA family pseudouridine synthase
PATL_RS11875, 30584-32023 (+): transporter, TC 2.A.1.3.17
PATL_RS11880, 32124-33404 (-): transporter, TC 1.I.1.1.3
PATL_RS11885, 33971-34888 (-): transcription factor, HTH_1
PATL_RS11890, 34976-35782 (+): class II aldolase/adducin family protein
PATL_RS11895, 35851-36771 (-): M14 family metallopeptidase
PATL_RS11900, 36995-37381 (-): ribbon-helix-helix domain-containing protein
PATL_RS11905, 37521-38159 (-): signal transduction protein, HD
PATL_RS11910, 38334-38669 (-): excalibur calcium-binding domain-containing protein
PATL_RS11915, 38795-39571 (-): signal transduction protein, SBP_bac_3
PATL_RS11920, 39812-42238 (-): CAZyme, GH31
PATL_RS11925, 42381-43247 (-): CAZyme, CE1
PATL_RS11930, 43295-45091 (-): CAZyme, GH13_38
PATL_RS22240, 45551-49066 (+): CAZyme, GH86
PATL_RS11945, 49098-49625 (+): hypothetical protein
PATL_RS11950, 49903-50400 (+): signal transduction protein, GAF